H4C12 (Homo sapiens): relations recorded in PhosphoSitePlus

H4C12 has its phosphorylation controlled by PAK2 [PMID 16674116, 16807684, 17494752, 18212344, 18669648, 19690332 and 35 more]; TNK2 [PMID 17360941, 18083107, 19764811, 20068231, 20164059, 20833797 and 16 more]; TRPM6 [PMID 17644761, 28784805, 30270107].